fatty acid biosynthesis initiation (type I)

Organism: Homo sapiens
Source: HumanCyc (gene list; steps from MetaCyc)

Reactions in order:
1. ATP + acetyl-CoA + hydrogen carbonate => ADP + phosphate + malonyl-CoA + H+ (EC 6.4.1.2; ACETYL-COA-CARBOXYLTRANSFER-RXN)
   enzyme: acetyl-CoA carboxylase, encoded by ACC1; located in cytoskeleton, cytosol, mitochondrion, cytoplasm, nucleolus
   enzyme: acetyl-CoA carboxylase, encoded by ACC2; located in membrane, mitochondrion, nucleus, cytoplasm
2. a holo-[acyl carrier protein] domain within a fatty acid synthase + acetyl-CoA => an acetyl-[acp domain within a fatty acid synthase] + coenzyme A (EC 2.3.1.85, 2.3.1.86; RXN66-610)
   enzyme: acetyl-CoA:[acyl-carrier protein] transacylase, encoded by FASN; located in cytoplasm, plasma membrane (sensu Animalia), cytosol, Golgi apparatus, mitochondrion
3. malonyl-CoA + an acetyl-[acp domain within a fatty acid synthase] + H+ => an acetoacetyl-[acp domain within a fatty acid synthase] + coenzyme A + CO2 (EC 2.3.1.86, 2.3.1.85; RXN66-613)
   enzyme: acetoacetyl-[acp] synthase, encoded by FASN; located in cytoplasm, plasma membrane (sensu Animalia), cytosol, Golgi apparatus, mitochondrion
   follows step 1

Genes (5): ACC1, ACC2, FASN, ACACA, ACACB

Identifier: PWY-5966-1
Synonyms: fatty acid biosynthesis initiation (animals and fungi, cytoplasm)
Pathway class: Fatty Acid Biosynthesis Initiation
Part of: superpathway of mycolate biosynthesis
Linked pathways: an acetoacetyl-[acp domain within a fatty acid synthase] -> palmitate biosynthesis (cytoplasm)
Expected taxonomic range: Opisthokonta
